Curated chemical-gene interactions, Comparative Toxicogenomics Database
Organism: Caenorhabditis elegans

Effects on cell and tissue processes:
- the compound inhibits the reaction [DRP-1 protein affects the reaction [arsenite results in decreased larval development]] (PMID 28602540)
- the compound inhibits the reaction [EAT-3 protein affects the reaction [arsenite results in decreased larval development]] (PMID 28602540)

Compound: mitoquinone (MeSH C429014)
